isorenieratene biosynthesis II (Chlorobiaceae) (MetaCyc pathway; reactions matched in BKMS-react)

- carotenoid phi-ring synthase (EC 1.3.99.39): beta-isorenieratene + 2 acceptor = isorenieratene + 2 reduced acceptor
   note: natural substrates, generic
   ids: KEGG R07858; MetaCyc RXN-19134; BRENDA BS442337
-  (EC 5.5.1.M8): chlorobactene = beta-isorenieratene
   note: natural substrates
   ids: MetaCyc RXN-19136
Gene names in square brackets are Swiss-Prot proteins with that EC number.